Cohesin complex, incomplete (Stag3, Scp1, Ss181)
Organism: Mus musculus
Source: CORUM 5.0

Subunits:
- Ss18l1
- Stag3
- Sycp1